ATP + dGDP = ADP + dGTP ( Purine nucleotides and Nucleosides metabolism )
Source: INOH, through Pathway Commons. Organism: Homo sapiens.
Genes (7): NME1, NME2, NME3, NME4, NME5, NME6, NME7
Small molecules (3): ATP; dGDP; dGTP
Pathway Commons derived these pairs by rule from the database's reactions. Any PMIDs belong to those reactions, and may not test the pair. Where INOH names a whole class, such as kinases, every member is listed, tested or not.

Network:
dGTP is consumed under control of NME1, NME2 [PMID 7050910]; NME3, NME5, NME6, NME7; NME4 [PMID 9099850].
dGDP is consumed under control of NME1, NME2, NME3, NME4, NME5, NME6, NME7.
dGTP is used to produce ATP, dGDP.
dGDP is used to produce dGTP.
Each of NME1, NME2 controls production of dGTP [PMID 7050910]; dGDP.
Each of NME3, NME5, NME6, NME7 controls production of dGDP, dGTP.
NME4 controls production of dGTP [PMID 9099850]; dGDP.